Organisms with evidence: Drosophila melanogaster, Homo sapiens, Escherichia coli str. K-12 substr. MG1655, Bacillus subtilis subsp. subtilis str. 168, Solanum lycopersicum, Arabidopsis thaliana, Plasmodium falciparum 3D7, Chlamydia trachomatis, Methanocaldococcus jannaschii, Lathyrus oleraceus
Source: MetaCyc
The source copy stores no step order; order and directions below are inferred from shared metabolites.

Reactions in order:
1. GTP + H2O => H+ + formate + 7,8-dihydroneopterin 3'-triphosphate (EC 3.5.4.16)
   enzyme: GTP cyclohydrolase [Drosophila melanogaster], encoded by pu (CG9441); inhibited by Ca2+, Mn2+, Mg2+
   enzyme: GTP cyclohydrolase, gene not recorded (protein GTP cyclohydrolase I subunit)
   enzyme: GTP cyclohydrolase [Homo sapiens], encoded by GCH1 (P30793)
   enzyme: GTP cyclohydrolase, gene not recorded (protein GTP cyclohydrolase I subunit); inhibited by GTP (allosteric)
   enzyme: GTP cyclohydrolase I [Escherichia coli], encoded by folE (b2153); cofactors: Zn2+; activated by K+; inhibited by a tetrahydrobiopterin (allosteric), guanosine tetraphosphate (competitive), ADP (competitive), dTTP (competitive), UTP (competitive), phosphate (uncompetitive), dGTP (competitive), GDP (competitive), ATP (competitive); located in cytosol
   enzyme: GTP cyclohydrolase [Bacillus subtilis], encoded by folEA (BSU22780); located in cytosol
   enzyme: GTP cyclohydrolase I [Solanum lycopersicum], encoded by AY069920
   enzyme: GTP cyclohydrolase I [Arabidopsis thaliana], encoded by AF489530
2. 7,8-dihydroneopterin 3'-triphosphate => 6-(hydroxymethyl)-7,8-dihydropterin + glycolaldehyde triphosphate (EC 4.1.2.60)
   enzyme: dihydroneopterin 3'-triphosphate aldolase [Plasmodium falciparum 3D7], encoded by PTPS (C6KTB6)
3. 6-(hydroxymethyl)-7,8-dihydropterin + ATP => H+ + (7,8-dihydropterin-6-yl)methyl diphosphate + AMP (EC 2.7.6.3)
   enzyme: ATP:2-amino-4-hydroxy-6-hydroxymethyl-7,8-dihydropteridine 6-diphosphotransferase, gene not recorded (protein HPPK/DHPS subunit); activated by Mg2+; inhibited by 7,8-dihydropteroate (competitive), EDTA
   enzyme: 2-amino-4-hydroxy-6-hydroxymethyldihydropteridine pyrophosphokinase [Chlamydia trachomatis], encoded by folKP (CT_613)
   enzyme: 2-amino-4-hydroxy-6-hydroxymethyldihydropteridine diphosphokinase [Escherichia coli], encoded by folK (b0142); cofactors: Mg2+; located in cytosol
   enzyme: 6-hydroxymethyl-7,8-dihydropterin pyrophosphokinase [Methanocaldococcus jannaschii], encoded by mptE (MJ1634); cofactors: Mg2+
   enzyme: 2-amino-4-hydroxy-6-hydroxymethyldihydropteridine diphosphokinase [Pisum sativum], encoded by HPPK/DHPS

Genes (11): pu, GCH1, folE, folEA, AY069920, AF489530, PTPS, folKP, folK, mptE, HPPK/DHPS

This is the pathway 6-hydroxymethyl-dihydropterin diphosphate biosynthesis IV (Plasmodium)

Identifier: PWY-7852
Pathway class: 6-Hydroxymethyl-Dihydropterin Diphosphate Biosynthesis
Expected taxonomic range: Spirochaetes; Planctomycetes; Bacillota; Acidobacteria; Chloroflexi; stramenopiles; Alveolata
Key reactions: dihydroneopterin 3'-triphosphate aldolase
